Pathway figure: Mitochondrial form and function
Paper: Mitochondrial form and function. Jonathan R. Friedman, et al. Nature. ;505(7483):335-343. PMC4075653, F3

Caption: Several different mitochondrial pathways respond to stress or damage and are coordinated with mitochondrial dynamics. Mitochondria in healthy cells generate an electrochemical potential that serves in oxidative phosphorylation and drives the import of proteins into the organelle. Damage that leads to a loss (blue) of mitochondrial membrane potential can lead to a loss of protein import efficiency. In the unfolded protein stress response (UPRmt) pathway, loss of import leads to the accumulation of the transcription factor ATFS1 in the nucleus, activating a transcriptional mitochondrial repair and metabolic adaptation response. Loss of membrane potential also triggers the OMA1-dependent proteolysis of long isoforms of the inner membrane fusion DRP OPA1, which attenuates mitochondrial fusion and potentially increases ER-mediated mitochondrial division (ERMD), resulting in mitochondrial fragmentation. These fragmented mitochondria that have lost the ability to respire and import may also accumulate the PINK1 kinase, which triggers mitophagy. In addition, under these conditions, the ERMD domain may be altered to directly promote BAX oligomerization on the mitochondrial outer membrane, outer-membrane permeabilization and cytochrome c release, leading to cell death. Mitochondrial dysfunction and stresses such as starvation can trigger mitochondrial hyperfusion, which is dependent on maintenance of mitochondrial membrane potential (red) and the presence of both long and short OPA1 isoforms. Hyperfused mitochondria can transiently buffer the effects of respiratory chain dysfunction and do not enter the mitophagy pathway. The relationship between UPRmt and mitochondrial shape has not been explored.
